EC 1.14.13.130: pyrrole-2-carboxylate monooxygenase

Other names: pyrrole-2-carboxylate oxygenase
Class: Oxidoreductases (EC 1.-.-.-) > Acting on paired donors, with incorporation or reduction of molecular oxygen. The oxygen incorporated need not be derived from O2 (EC 1.14.-.-) > With NADH or NADPH as one donor, and incorporation of one atom of oxygen (EC 1.14.13.-)
Reaction catalysed:
- pyrrole-2-carboxylate + NADH + O2 + H(+) = 5-hydroxypyrrole-2-carboxylate + NAD(+) + H2O
Rhea reactions: pyrrole-2-carboxylate + NADH + O2 + H(+) = 5-hydroxypyrrole-2-carboxylate + NAD(+) + H2O (RHEA:30351)
Comments:
- The enzyme initiates the degradation of pyrrole-2-carboxylate.
Cofactors recorded on its proteins: FAD (1)

Swiss-Prot proteins (1 in 1 organisms):
- Arthrobacter sp. (strain Py1): P37365
